Organism: Leptospira borgpetersenii serovar Hardjo-bovis (strain JB197)

Sub-pathway: D-glyceraldehyde 3-phosphate and beta-D-fructose 6-phosphate from D-ribose 5-phosphate and D-xylulose 5-phosphate (non-oxidative stage)
Step 2 of 3: Transaldolase, gene tal (LBJ_1326), UniProt Q04T59, EC 2.2.1.2
  D-sedoheptulose 7-phosphate + D-glyceraldehyde 3-phosphate = D-erythrose 4-phosphate + beta-D-fructose 6-phosphate [RHEA:17053]
  Location: Cytoplasm
  Function: Transaldolase involved in the non-oxidative phase in the pentose phosphate pathway. Catalyzes the reversible conversion of sedoheptulose-7-phosphate and D-glyceraldehyde 3-phosphate into erythrose-4-phosphate and beta-D-fructose 6-phosphate. Transaldolase is important for the balance of metabolites in the pentose-phosphate pathway.
  Evidence for the pathway: by sequence model

Pathway: pentose phosphate pathway (carbohydrate degradation) in Leptospira borgpetersenii serovar Hardjo-bovis (strain JB197).
